MNXR204689: reaction in the MetaNetX namespace

Reaction: O2 (MNXM735438) + 4 L-cysteine (MNXM738068) = 2 L-cystine (MNXM927) + 2 H2O (WATER)
Mass and charge balanced.

The same reaction in each source database:
- VMH ESHCYS_FPe: O2 + 4 L-cysteine => 2 Water + 2 L-cystine
